OAR1 (SGD:S000001538)
Organism: Saccharomyces cerevisiae S288C
Type: Gene Ontology causal activity model

Annotated activities:
- OAR1 has 3-oxoacyl-[acyl-carrier-protein] reductase (NADPH) activity [PMID 19571038]
- OAR1 acts in aerobic respiration [PMID 9388293]
- OAR1 acts in fatty acid metabolic process [PMID 9388293]
Other statements:
- 3-oxoacyl-[acyl-carrier-protein] reductase (NADPH) activity
- OAR1 (located in mitochondrion) [PMID 24769239]